MNXR204620: reaction in the MetaNetX namespace

Reaction: 5-O-desmethyldonepezil (MNXM1365438) [side 1] = 5-O-desmethyldonepezil (MNXM1365438) [side 2]
Mass and charge balanced. Transport between compartments.
Compounds:
- 5-O-desmethyldonepezil (MNXM1365438; chebi:145216), C23H27NO3, charge 0, SMILES COC1=C(O)C=C2CC(CC3CCN(CC4=CC=CC=C4)CC3)C(=O)C2=C1

The same reaction in each source database:
- VMH DNPZ_5DESte: 5-O-Desmethyl Donepezil [cytosol] => 5-O-Desmethyl Donepezil [extracellular]
- VMH DNPZ_5DEStepp: 5-O-Desmethyl Donepezil [cytosol] => 5-O-Desmethyl Donepezil [periplasm]
- VMH DNPZ_5DEStex: 5-O-Desmethyl Donepezil [extracellular] => 5-O-Desmethyl Donepezil [periplasm]
